Interactions of Colorectal Cancer, Dietary Fats, and Polymorphisms of Arachidonate Lipoxygenase and Cyclooxygenase Genes: A Literature Review
Interactions of Colorectal Cancer, Dietary Fats, and Polymorphisms of Arachidonate Lipoxygenase and Cyclooxygenase Genes: A Literature Review. Maryam Gholamalizadeh, et al. Front Oncol. 2022;12:865208. PMC9343633, F4

Interaction among dietary fatty acids, ALOX (Arachidonate lipoxygenase) and COX (Cyclooxygenase) in metabolic pathway of AA (Arachidonic Acid), and CRC (colorectal cancer) risk. PG, Prostaglandin; TX, Thromboxane; LT, Leukotriene; LX, Lipoxin; DHA, Docosahexaenoic acid; EPA, Eicosapentaenoic acid; ↑, increase; ↓, decrease.
